MAP3K6 (Homo sapiens): relations recorded in Comparative Toxicogenomics Database
Pathway Commons computed the links between genes from records about chemicals. Many just mean that two genes share a chemical or a treatment in the cited papers.

MAP3K6 has its expression controlled by INS [PMID 28628672].
MAP3K6 is affected by 17beta-hydroxy-5alpha-androstan-3-one [PMID 29581250]; 2,3,7,8-tetrachlorodibenzodioxine [PMID 17035482, 26238291]; 2-palmitoylglycerol [PMID 37199045]; 3-isobutyl-1-methyl-7H-xanthine [PMID 28628672]; 4-\{[(5,5,8,8-tetramethyl-5,6,7,8-tetrahydronaphthalen-2-yl)carbonyl]amino\}benzoic acid [PMID 16982809]; 5-aza-2'-deoxycytidine [PMID 23300844]; Copper [PMID 30911355]; N(alpha)-methyl-L-tryptophan [PMID 31054353]; N-methyl-4-phenylpyridinium [PMID 25234470]; Nor-9-carboxy-delta9-THC [PMID 30521419]; Rosiglitazone [PMID 16982809]; acrylamide [PMID 32763439]; aflatoxin B1 [PMID 28458013]; all-trans-retinoic acid [PMID 33167477]; amosite asbestos [PMID 29626692]; atrazine [PMID 22378314]; benzo[a]pyrene [PMID 20504355, 21569818, 26238291, 27901495, 32234424, 32717239]; benzo[a]pyrene diol epoxide I [PMID 26238291]; bisphenol A [PMID 28628672]; bisphenol F [PMID 28628672]; cadmium atom [PMID 22562489]; chelator [PMID 30911355]; cisplatin [PMID 23300844, 27392435]; crocidolite asbestos [PMID 17331233, 29626692]; dexamethasone [PMID 28628672].
MAP3K6 is affected by entinostat [PMID 27188386]; gallic acid [PMID 34408198]; indometacin [PMID 28628672]; methotrexate [PMID 24449571]; methylarsonous acid [PMID 24625837]; phenobarbital [PMID 19159669]; sodium arsenite [PMID 34032870]; tert-butyl hydroperoxide [PMID 15336504]; thimerosal [PMID 27188386]; trichostatin A [PMID 24935251]; triclosan [PMID 30510588]; urethane [PMID 28818685]; valproic acid [PMID 29154799].